Il23a: innate immunity interactions
Curated in InnateDB. Organism: Mus musculus.

- Batf physically associates with Il23a gene (physical association; Il23a DNA). chromatin immunoprecipitation array, T cell, spleen, PMID 22983707
- Irf4 physically associates with Il23a gene (physical association; Il23a DNA). chromatin immunoprecipitation array, T cell, spleen, PMID 22983707